MNXR166291: biotin--[methylmalonyl-CoA-carboxytransferase] ligase

Reaction: apo-[methylmalonyl-CoA:pyruvate carboxytransferase] + biotin + ATP = holo-[methylmalonyl-CoA:pyruvate carboxytransferase] + diphosphate + AMP
Not balanced or not checked.
Compounds:
- apo-[methylmalonyl-CoA:pyruvate carboxytransferase] (MNXM1090157; rheaG:10508)
- biotin (MNXM304; chebi:57586), C10H15N2O3S, charge -1, SMILES O=C([O-])CCCC[C@@H]1SC[C@@H]2NC(=O)N[C@@H]21
- ATP (MNXM3; chebi:30616), C10H12N5O13P3, charge -4, SMILES NC1=NC=NC2=C1N=CN2[C@@H]1O[C@H](COP(=O)([O-])OP(=O)([O-])OP(=O)([O-])[O-])[C@@H](O)[C@H]1O
- holo-[methylmalonyl-CoA:pyruvate carboxytransferase] (MNXM1090158; rheaG:10509)
- diphosphate (MNXM11; chebi:33019), HO7P2, charge -3, SMILES [H]OP(=O)([O-])OP(=O)([O-])[O-]
- AMP (MNXM728294; chebi:456215), C10H12N5O7P, charge -2, SMILES NC1=NC=NC2=C1N=CN2[C@@H]1O[C@H](COP(=O)([O-])[O-])[C@@H](O)[C@H]1O
EC numbers: 6.3.4.9 (biotin--[methylmalonyl-CoA-carboxytransferase] ligase)

The same reaction in each source database:
- Rhea 23668: apo-[methylmalonyl-CoA:pyruvate carboxytransferase] + biotin + ATP = holo-[methylmalonyl-CoA:pyruvate carboxytransferase] + AMP + diphosphate + H(+)
